SO3277 regulon
Shewanella putrefaciens CN-32, RegPrecise 3

Biological process: Multidrug resistance
Regulator family: TetR
Regulator locus tag: Sputcn32_2634
Regulog: SO3277 - Shewanellaceae
Regulator type: Transcription factor
Regulation mode: repressor
Size: 3 genes in 2 operons
Method: comparative genomics reconstruction; positions are relative to the first gene's start codon

Regulated operons:
Operon SO3277
  Sites: ACTAGACTTGTTAGTCTAGA at -98 (score 5.6); ACTAGACTGTCTAGTCTATT at -70 (score 6.7)
  SO3277 (Sputcn32_2634): Transcriptional regulator, TetR family
Operon SO3278-SO3279
  Sites: AATAGACTAGACAGTCTAGT at -88 (score 6.7); TCTAGACTAACAAGTCTAGT at -60 (score 5.6)
  SO3278 (Sputcn32_2635): RND family efflux transporter MFP subunit
  SO3279 (Sputcn32_2636): acriflavine/multidrug efflux protein, AcrB/AcrD/AcrF family
